# CAMKK1
Type: protein
Organism: Homo sapiens
Identifier: Q8N5S9
Protein name: Calcium/calmodulin-dependent protein kinase kinase 1

Targets:
CAMKK1 up-regulates the activity of AKT (protein family) by phosphorylation at Thr308. PMID 10833263
CAMKK1 up-regulates the activity of AKT1 by phosphorylation at Thr308. PMID 10833263
CAMKK1 up-regulates the activity of BRSK1 by phosphorylation. PMID 18324781
CAMKK1 up-regulates the activity of CAMK1 by phosphorylation at Thr177. PMID 8253780
CAMKK1 up-regulates the activity of CAMK1D by phosphorylation at Thr180. PMID 12935886
CAMKK1 up-regulates CAMK4 by phosphorylation at Thr200. PMID 10770941, PMID 15769749, PMID 15143065
CAMKK1 up-regulates PRKAA1 by phosphorylation at Thr183. PMID 21918180